FIS1: pathway-derived functional interactions
Reactome functional interaction network. Organism: Homo sapiens.

FIS1 is functionally linked, without direction, to [same complex, shared input] PEX19, PEX3.